pax3a (ZFIN:ZDB-GENE-980526-52)
GO-CAM causal activity model. Organism: Danio rerio.

Annotated activities:
- pax3a acts causally upstream of or within neural crest cell migration [mutant phenotype: PMID 18417109]
- pax3a acts causally upstream of or within developmental pigmentation [mutant phenotype: PMID 18417109]
- pax3a acts causally upstream of or within enteric nervous system development [mutant phenotype: PMID 18417109]
- pax3a acts causally upstream of or within xanthophore differentiation [mutant phenotype: PMID 18417109]
Other statements:
- pax3a (located in nucleus) [direct assay: PMID 18417109]